Relations of Homo sapiens PPP2R1B in Comparative Toxicogenomics Database, through Pathway Commons
Pathway Commons computed the links between genes from records about chemicals. Many just mean that two genes share a chemical or a treatment in the cited papers.

PPP2R1B has its expression controlled by CYP3A4 [PMID 33884520]; NOG [PMID 27188386]; PIK3CA.
PPP2R1B is affected by 1,10-phenanthroline [PMID 19502547]; 1-chloro-2,4-dinitrobenzene; 2,2',4,4'-Tetrabromodiphenyl ether [PMID 19095052, 31675489]; 2,4,6-tribromophenol [PMID 31675489]; 2,4-dibromophenyl 2,4,6-tribromophenyl ether [PMID 31675489]; 3,3',5,5'-tetrabromobisphenol A [PMID 31675489]; 4,4'-sulfonyldiphenol [PMID 27685785]; 7,12-dimethyltetraphene [PMID 19502547]; CGP 52608 [PMID 28238834]; Copper [PMID 30911355]; Glyphosate [PMID 31295307]; N-acetyl-L-cysteine [PMID 18703135]; Vitamin E [PMID 19244175]; aflatoxin B1 [PMID 22100608, 27153756]; all-trans-retinoic acid [PMID 15498508]; bisphenol A [PMID 27685785, 31601247, 34947998, 37567409]; cadmium atom [PMID 23369406]; cadmium dichloride [PMID 18703135]; carbamazepine [PMID 24752500]; chelator [PMID 30911355]; cobalt(2+) sulfate [PMID 19502547]; copper(II) sulfate [PMID 19549813]; cyclosporin A [PMID 27989131]; decabromodiphenyl ether [PMID 31675489]; diclofenac [PMID 24752500].
PPP2R1B is affected by dicrotophos [PMID 28302478]; dorsomorphin [PMID 27188386]; formaldehyde [PMID 23649840]; hydralazine [PMID 17183730]; ivermectin [PMID 32959892]; nickel sulfate [PMID 16780908]; niclosamide [PMID 27542212]; obeticholic acid [PMID 27939613]; ochratoxin A [PMID 19287073]; piroxicam [PMID 21858171]; pyrvinium [PMID 27542212]; quercetin [PMID 21632981]; silicon dioxide [PMID 25351596]; silver molecular entity [PMID 29703973]; sirolimus [PMID 27542212]; tamibarotene [PMID 15498508]; testosterone [PMID 33359661]; trichostatin A [PMID 26272509, 27188386]; valproic acid [PMID 17183730, 23179753, 25979313, 26272509, 27188386]; zinc sulfate [PMID 25162517].
PPP2R1B is in a complex with RORA.